Kinetic measurements of one enzymatic reaction
Homo sapiens: coagulation factor Xa (EC 3.4.21.6), F10 (P00742). Source: Identification of a factor Xa-interactive site within residues 337-372 of the factor VIII heavy chain (PMID 14764590).
  - forward direction

Reaction: H2O + Factor VIII <-> Factor VIIIa (SABIO-RK)